Relations of Homo sapiens DHX40 in Comparative Toxicogenomics Database, through Pathway Commons
Gene-to-gene relations here were derived automatically, often by joining two papers through a shared chemical. They need not mean that one gene acts on the other.

DHX40 is affected by 2,2',4,4',5,5'-hexachlorobiphenyl [PMID 23146750]; 2-methylcholine [PMID 21179406]; 4,4'-sulfonyldiphenol [PMID 31601247]; CGP 52608 [PMID 28238834]; Lactic Acid [PMID 30851411]; aflatoxin B1 [PMID 27153756]; all-trans-retinoic acid [PMID 33167477]; aristolochic acid A [PMID 33212167]; benzo[a]pyrene [PMID 27901495]; benzo[a]pyrene diol epoxide I [PMID 20018196]; bis(2-ethylhexyl) phthalate [PMID 31163220]; cadmium atom [PMID 35301059]; cobalt dichloride [PMID 19376846]; diazinon [PMID 22964155]; dicrotophos [PMID 28302478]; ivermectin [PMID 32959892]; lead(0) [PMID 28903495]; methyl methanesulfonate [PMID 23649840]; ozone [PMID 35430440]; quercetin [PMID 21632981]; ribonucleotide; testosterone [PMID 33359661]; valproic acid [PMID 17292431, 25979313, 29154799].
DHX40 is in a complex with RORA.